A KEGG ortholog group

[Pathways]
Viral replication (map03240)

[Functional classification]
KEGG Orthology (KO) > Brite Hierarchies > Viral protein families > Viral proteins
Viral proteins > dsDNA viruses > Human herpesvirus 6

Name of this ortholog: Roseolovirus DNA polymerase processivity factor
KEGG ortholog K25252
Symbol: U27

[References]
Dominguez G et al. Human herpesvirus 6B genome sequence: coding content and comparison with human herpesvirus 6A. J Virol 73:8040-52 (1999) doi:10.1128/JVI.73.10.8040-8052.1999
